One subsystem of OptFlux repository model iCY1106, a genome-scale metabolic model of an organism that the file does not name: 1 reaction and 1 gene.

reaction | equation | compartment | EC | gene rule | PMID
glutathione oxidase | oxygen + 2 l-cysteine → hydrogen peroxide + cystine | cytoplasm | 1.8.3.3 | MA-072-81 | -

Subsystem: Metabolism of Other Amino Acids:Glutathione metabolism (Cysteine degradation)